ATP5MC3 (ATP synthase, H+ transporting, mitochondrial Fo complex, subunit C3 (subunit 9))
Signalling relations curated in SPIKE. Organism: Homo sapiens.

- Interacts with: ABHD16A (Y2H) [PMID 14667819, 17145710]